EC 3.4.21.35: tissue kallikrein (BRENDA) (part 5 of 6)
Reaction: Preferential cleavage of Arg-/- bonds in small molecule substrates. Highly selective action to release kallidin (lysyl-bradykinin) from kininogen involves hydrolysis of Met-/- or Leu-/-. The rat enzyme is unusual in liberating bradykinin directly from autologous kininogens by cleavage at two Arg-/- bonds

Chao, J.; Shen, B.; Gao, L.; Xia, C.F.; Bledsoe, G.; Chao, L. Tissue kallikrein in cardiovascular, cerebrovascular and renal diseases and skin wound healing (2010), Biol. Chem., 391, 345-355.
Organisms: Homo sapiens, Mus musculus, Rattus norvegicus, Sus scrofa
Substrates and products: kininogen + H2O -> kinin + ? [Mus musculus, Homo sapiens, Rattus norvegicus, Sus scrofa]
Activators (+): release of tissue kallikrein into the distal tubules of kidney can be stimulated by low sodium levels, high potassium levels and antidiuretic hormone [Homo sapiens]
Inhibitors (-): alpha1-antitrypsin (slowly binds to tissue kallikrein and suppresses its activity) [Homo sapiens]; epidermal growth factor receptor inhibitor [Rattus norvegicus]; icatibant (blocks decrease of isoproterenol-induced cardiac hypertrophy and fibrosis by overexpressed tissue kallikrein in transgenic rats) [Homo sapiens]; icatibant [Rattus norvegicus]; tissue kallikrein-binding protein (rapidly forms a covalent complex with tissue kallikrein) [Homo sapiens]
Function: malfunction (genetically ablating tissue kallikrein in mice results in dilated decompensated cardiomyopathy) [Mus musculus]; physiological function (elicits a hypotensive action. It is effective in the treatment of patients with acute brain infarction when injected within 48 h after stroke onset. Overexpression of human tissue kallikrein in transgenic rats causes a decrease of isoproterenol-induced cardiac hypertrophy and fibrosis. Human tissue kallikrein gene transfer rescues ischemic tissues in normal mice, and in hypertensive or diabetic animals. Transgenic rats expressing human tissue kallikrein have reduced interstitial fibrosis. Intracerebro-ventribular injection of adenovirus carrying the human tissue kallikrein gene immediately after reperfusion provides neuroprotection against cerebral ischemia injury in a rat model with middle cerebral artery occlusion and in cultured cells by enhancing glial cell migration and inhibiting apoptosis through suppression of oxidative stress and activation of Akt-Bcl-2 signaling pathway) [Homo sapiens]; physiological function (oral administration of tissue kallikrein purified from porcine pancreas results in blood pressure reduction in hypertensive patients) [Sus scrofa]; physiological function (tissue kallikrein/kinin infusion not only prevents but also reverses kidney injury, inflammation and fibrosis in salt-induced hypertensive rats. Wide time window for kallikrein administration in protection against ischemic brain infarction: delayed kallikrein infusion for 24 h after cerebral ischemia in rats is effective in reducing neurological deficits, infarct size, apoptosis and inflammation. Tissue kallikrein induces contraction of isolated rat uterus in the absence of kinin formation, and elicites cardioprotection by direct kinin B2 receptor activation in kininogen-deficient Brown Norway rats. A subdepressor dose of kallikrein protein or kinin peptide restores impaired cardiac function in rats with postinfarction failure by inhibiting hypertrophy and fibrosis and promoting angiogenesis through increased NO formation and inhibition of oxidative stress and TGF-beta expression. Local application of tissue kallikrein promotes skin wound healing in rats) [Rattus norvegicus]
Expression: down-regulated (urinary kallikrein excretion is significantly reduced in patients with mild renal disease, and to a further extent in patients with severe renal failure) [Homo sapiens]
Source tissue: kidney (in the collecting segment of the distal tubule) [Homo sapiens]; pancreas [Sus scrofa]; urine [Homo sapiens]
Cloning: overexpressed in transgenic mice or rats [Homo sapiens]
Application: medicine (tissue kallikrein therapy is a promising regimen in the treatment of acute ischemic stroke in humans) [Homo sapiens]
Names used: KLK1 [Mus musculus, Homo sapiens, Rattus norvegicus, Sus scrofa]; tissue kallikrein [Mus musculus, Homo sapiens, Rattus norvegicus, Sus scrofa]; urinary kallikrein [Homo sapiens]

Gao, L.; Smith, R.S.; Chen, L.M.; Chai, K.X.; Chao, L.; Chao, J. Tissue kallikrein promotes prostate cancer cell migration and invasion via protease-activated receptor-1-dependent signaling pathway (2010), Biol. Chem., 391, 803-812.
Organisms: Homo sapiens, Rattus norvegicus
Substrates and products: D-Val-Leu-Arg-4-nitroanilide + H2O -> D-Val-Leu-Arg + 4-nitroaniline [Rattus norvegicus]
Inhibitors (-): Aprotinin (blocks increase of DU145 cell migration and invasion by tissue kallikrein) [Rattus norvegicus]; icatibant (minimally affects increase of DU145 cell migration and invasion by tissue kallikrein) [Rattus norvegicus]; kinin has little effect on increase of DU145 cell migration and invasion by tissue kallikrein. Tissue kallikrein-induced cell migration and invasion are abolished by inhibition of PAR1 using a pharmacological inhibitor or RNA interference. The effect of tissue kallikrein on cell migration and invasion are also blocked by inhibitors of protein kinase C, c-Src, matrix metalloproteinase, EGFR and extracellular signal-regulated kinase [Rattus norvegicus]
Function: physiological function (purified tissue kallikrein promotes DU145 prostate cancer cell migration in a similar manner than rat tissue kallikrein) [Homo sapiens]; physiological function (tissue kallikrein promotes DU145 prostate cancer cell migration in a concentration-dependent manner, but has no effect on A549 lung cancer cells. Tissue kallikrein stimulates DU145 cell proliferation through activation of the kinin B2 receptor, but not PAR1 and EGFR activation. Tissue kallikrein promotes migration and invasion of DU145 cells through PAR1-PKC-Src-MMP activation and EGFR-ERK transactivation. Tissue kallikrein stimulates ERK activation through EGFR transactivation. Differential signaling pathways mediated by tissue kallikrein in promoting prostate cancer cell migration and invasion via PAR1 activation, and proliferation via kinin B2 receptor stimulation. Stimulates ERK phosphorylation) [Rattus norvegicus]
Source tissue: salivary gland [Rattus norvegicus]
Subunits: x * 35000, SDS-PAGE [Rattus norvegicus]
Molecular weight: 35000 Da (x * 35000, SDS-PAGE) [Rattus norvegicus]
Purification: by affinity column chromatography [Homo sapiens, Rattus norvegicus]
Names used: tissue kallikrein [Homo sapiens, Rattus norvegicus]

Kato, N.; Hou, Y.; Lu, Z.; Lu, C.; Nagano, H.; Suzuma, K.; Takagi, H.; Matsumoto, Y. Kallidinogenase normalizes retinal vasopermeability in streptozotocin-induced diabetic rats: potential roles of vascular endothelial growth factor and nitric oxide (2009), Eur. J. Pharmacol., 606, 187-190.
Organisms: Rattus norvegicus
Function: physiological function beneficial effects of kallidinogenase on increased retinal vascular permeability and vascular endothelial growth factor in diabetic rats. Improvement in abnormal NO metabolism by kallidinogenase suggesting that the kallikrein-kinin system disturbance is corrected
Application: medicine kallidinogenase may be efficacious for simple retinopathy including hyperpermeability in subjects with diabetes
Names used: Kal; kallidinogenase; kallikrein; tissue kallidinogenase

Gao, L.; Chao, L.; Chao, J. A novel signaling pathway of tissue kallikrein in promoting keratinocyte migration: activation of proteinase-activated receptor 1 and epidermal growth factor receptor (2010), Exp. Cell Res., 316, 376-389.
Organisms: Rattus norvegicus
Substrates and products: D-Val-Leu-Arg-4-nitroanilide + H2O -> D-Val-Leu-Arg + 4-nitroaniline
Inhibitors (-): Aprotinin (delays skin wound healing); EGFR inhibitor (blocks tissue kallikrein's skin wound healing effect); icatibant (blocks tissue kallikrein's skin wound healing effect); neutralizing tissue kallikrein antibody delays skin wound healing
Function: physiological function (tissue kallikrein promotes cell migration and proliferation of HaCaT keratinocytes in a concentration- and time-dependent manner. Active TK stimulates keratinocyte migration independent of kinin, kinin B2 receptor and NO formation. Tissue kallikrein-induced keratinocyte migration is dependent on PAR1 activation and EGFR phosphorylation. Local application of tissue kallikrein promotes skin wound healing. Signaling pathways mediated by tissue kallikrein promote keratinocyte migration through activation of the PAR1-PKC-Src-MMP pathway and HB-EGF/AR shedding-dependent EGFR transactivation)
Source tissue: salivary gland
Purification: by affinity column chromatography
Names used: KLK1; tissue kallikrein

Liu, L.; Zhang, R.; Liu, K.; Zhou, H.; Yang, X.; Liu, X.; Tang, M.; Su, J.; Dong, Q. Tissue kallikrein protects cortical neurons against in vitro ischemia-acidosis/reperfusion-induced injury through the ERK1/2 pathway (2009), Exp. Neurol., 219, 453-465.
Organisms: Homo sapiens
Function: physiological function (tissue kallikrein has antioxidant characteristics and is capable of alleviating ischemia-acidosis/reperfusion-induced injury, inhibiting apoptosis and promoting cell survival in vitro: pretreatment of cultured cortical neurons from rats with tissue kallikrein reduces cell death induced by either acidosis or oxygen and glucose deprivation-acidosis/reoxygenation. It exerts the neuroprotective effects by reducing production of reactive oxygen species, stabilizing the mitochondrial membrane potential and inhibiting caspase-3 activation, and thereby attenuating oxidative stress and apoptosis. Activation of the extracellular signal-regulated kinase1/2 signaling cascade but not the PI3K/Akt signaling pathway is required for the survival-promoting effect of tissue kallikrein on neurons exposed to oxygen and glucose deprivation-acidosis/reoxygenation)
Source tissue: urine
Application: drug development (tissue kallikrein represents a promising therapeutic strategy for ischemic stroke)
Names used: kallidinogenase; tissue kallikrein

Chen, Z.B.; Huang, D.Q.; Niu, F.N.; Zhang, X.; Li, E.G.; Xu, Y. Human urinary kallidinogenase suppresses cerebral inflammation in experimental stroke and downregulates nuclear factor-kappaB (2010), J. Cereb. Blood Flow Metab., 30, 1356-1365.
Organisms: Homo sapiens
Function: physiological function HUK reduces brain damage in experimental stroke: in a mouse middle cerebral artery occlusion model, HUK significantly improves neurofunction, decreases infarct size, and suppresses edema, as well as inflammatory mediators as compared with the vehicle group. Furthermore, HUK inhibits the NF-kappaB pathway and activates the MAPK/ERK pathway in this neuroprotection
Source tissue: urine
Names used: HUK; urinary kallidinogenase

Liu, L.; Zhang, R.; Liu, K.; Zhou, H.; Tang, Y.; Su, J.; Yu, X.; Yang, X.; Tang, M.; Dong, Q. Tissue kallikrein alleviates glutamate-induced neurotoxicity by activating ERK1 (2009), J. Neurosci. Res., 87, 3576-3590.
Organisms: Homo sapiens
Function: physiological function (pretreatment of cultured cortical neurons from rats with tissue kallikrein largely prevents glutamate-induced morphological changes and cell death: tissue kallikrein pretreatment alleviates glutamate-induced oxidative stress by inhibiting neuronal nitric oxide synthase activity, thereby reducing the generation of nitric oxide and reactive oxygen species. Extracellular signal-regulated kinase 1/2 cascade (ERK1/2), particularly ERK1, and nuclear factor-kappaB are involved in tissue kallikrein neuroprotection against glutamate-induced neurotoxicity. Tissue kallikrein pretreatment activates ERK1 and nuclear factor-kappaB, leading to enhanced expression of brain-derived neurotrophic factor mRNA and antiapoptotic gene Bcl-2 protein)
Application: drug development (tissue kallikrein represents a promising therapeutic strategy for ischemic stroke)
Names used: tissue kallikrein

Tang, S.C.; Chan, L.Y.; Leung, J.C.; Cheng, A.S.; Chan, K.W.; Lan, H.Y.; Lai, K.N. Bradykinin and high glucose promote renal tubular inflammation (2010), Nephrol. Dial. Transplant., 25, 698-710.
Organisms: Homo sapiens
Inhibitors (-): Aprotinin (attenuates high-glucose stimulated expression of KLK1)
Function: physiological function (role of the kallikrein-kinin system in diabetic nephropathy)
Expression: down-regulated (aprotinin attenuates high-glucose stimulated expression of KLK1); up-regulated (tubular expression of KLK1 in diabetic kidney biopsies. High-glucose stimulates expression of KLK1)
Source tissue: kidney (proximal tubular epithelial cell)
Names used: KLK1; tissue kallikrein 1

Naidoo, S.; Raidoo, D.M. Angiogenesis in cervical cancer is mediated by HeLa metabolites through endothelial cell tissue kallikrein (2009), Oncol. Rep., 22, 285-293.
Organisms: Homo sapiens
Function: physiological function (tumour-induced, vascular-derived tissue kallikrein that surrounds angiogenic endothelial cells likely aids in stromal remodelling to allow angiogenesis and the release of contributing co-factors, contributes to neo-vasculature invasiveness and produces a tempero-spatial chemotactic message that may be recognised by cell signaling systems)
Expression: down-regulated (in an endothelial-cervical carcinoma conditioned-medium model, HeLa metabolites cause a dramatic decrease in endothelial cellular tissue kallikrein and a concomitant proliferation of endothelial cells); up-regulated (presence of tissue kallikrein in HeLa cells and in angiogenic HUVECs. In the submandibular gland control tissue, positive tissue kallikrein staining within the ductal epithelial gland. On conditioned media a dose-dependent increase of tissue kallikrein. In challenged endothelial cells with metabolites from cervical cancer cells, the reduction in cellular tissue kallikrein is associated with a concomitant increase in tissue kallikrein within the media)
Localisation: cytoplasm
Source tissue: HeLa cell; HUVEC cell; salivary gland (duct cell); submandibular gland
Application: drug development (pre-treatment with tissue kallikrein inhibitors and/or anti-angiogenic therapies may prove to benefit future cervical cancer patients)
Names used: tissue kallikrein

Zhang, Q.; Ding, H.; Yan, J.; Wang, W.; Ma, A.; Zhu, Z.; Cianflone, K.; Hu, F.B.; Hui, R.; Wang, D.W. Plasma tissue kallikrein level is negatively associated with incident and recurrent stroke: a multicenter case-control study in China (2011), Ann. Neurol., 70, 265-273.
Organisms: Homo sapiens
Natural substrates and products: kininogen + H2O -> kinin + bradykinin
Expression: down-regulated (blood plasma tissue kallikrein levels are significantly lower in stroke patients, especially those with ischemic stroke)
Source tissue: blood plasma
Application: medicine (plasma tissue kallikrein levels are negatively associated with the risk of first-ever stroke and stroke recurrence and positively associated with event-free survival during 5 years of follow-up)

Nakamura, S.; Morimoto, N.; Tsuruma, K.; Izuta, H.; Yasuda, Y.; Kato, N.; Ikeda, T.; Shimazawa, M.; Hara, H. Tissue kallikrein inhibits retinal neovascularization via the cleavage of vascular endothelial growth factor-165 (2011), Arterioscler. Thromb. Vasc. Biol., 31, 1041-1048.
Organisms: Homo sapiens
Natural substrates and products: vascular endothelial growth factor-165 + H2O -> ?
Function: physiological function (tissue kallikrein inhibits vascular endothelial growth factor-165-induced tube formation, proliferation, and migration in vitro angiogenesis model via suppression of the vascular endothelial growth factor-165-induced phosphorylation of vascular endothelial growth factor receptor-2. Tissue kallikrein is partly involved in pathogenesis of proliferative diabetic retinopathy)
Source tissue: vitreous fluid

Liu, L.; Liu, H.; Yang, F.; Chen, G.; Zhou, H.; Tang, M.; Zhang, R.; Dong, Q. Tissue kallikrein protects cortical neurons against hypoxia/reoxygenation injury via the ERK1/2 pathway (2011), Biochem. Biophys. Res. Commun., 407, 283-287.
Organisms: Rattus norvegicus
Function: physiological function (tissue kallikrein prevents neurons from hypoxia/reoxygenation damage by influencing the activity of bradykinin B2 receptor followed by activating the ERK1/2 signal pathway, and thus promoting the survival of cortical neurons subjected to ischemia/reperfusion insults)
Source tissue: cerebral cortical neuron
Application: medicine (tissue kallikrein administration can remarkably alleviate hypoxia/reoxygenation-induced neuronal injury by reduction of lactate dehydrogenase release and promotion of neuron viability)

Dominek, P.; Campagnolo, P.; H-Zadeh, M.; Kraenkel, N.; Chilosi, M.; Sharman, J.A.; Caporali, A.; Mangialardi, G.; Spinetti, G.; Emanueli, C.; Pignatelli, M.; Madeddu, P. Role of human tissue kallikrein in gastrointestinal stromal tumour invasion (2010), Br. J. Cancer, 103, 1422-1431.
Organisms: Homo sapiens
Natural substrates and products: kininogen + H2O -> kinin + ?
Substrates and products: D-Val-Leu-Arg-4-nitroanilide + H2O -> D-Val-Leu-Arg + 4-nitroaniline
Function: physiological function (human tissue kallikrein is produced and released by gastrointestinal stromal tumor and participates in tumor invasion. Human tissue kallikrein released by gastrointestinal stromal tumor cells promotes endothelial cell migration and network formation through kinin-dependent mechanisms)
Localisation: cytoplasm
Source tissue: gastrointestinal stromal tumor cell
Names used: HK1

Spinetti, G.; Fortunato, O.; Cordella, D.; Portararo, P.; Kraenkel, N.; Katare, R.; Sala-Newby, G.B.; Richer, C.; Vincent, M.P.; Alhenc-Gelas, F.; Tonolo, G.; Cherchi, S.; Emanueli, C.; Madeddu, P. Tissue kallikrein is essential for invasive capacity of circulating proangiogenic cells (2011), Circ. Res., 108, 284-293.
Organisms: Homo sapiens
Substrates and products: D-Val-Leu-Arg-4-nitroanilide + H2O -> D-Val-Leu-Arg + 4-nitroaniline
Function: malfunction (human tissue kallikrein 1 (KLK1) silencing reduces proangiogenic cell's migratory, invasive, and proangiogenic activities); physiological function (tissue kallikrein is essential for invasive capacity of circulating proangiogenic cells)
Expression: down-regulated (lower human kallikrein protein levels are observed in proangiogenic cells from type 2 diabetic patients)
Names used: HK1

Chambrey, R.; Picard, N. Role of tissue kallikrein in regulation of tubule function (2011), Curr. Opin. Nephrol. Hypertens., 20, 523-528.
Organisms: Mus musculus
Function: malfunction (tissue kallkrein deficient mice exhibit net transepithelial potassium absorption in cortical collecting ducts because of abnormal activation of the colonic H+,K+-ATPase in intercalated cells and reduced potassium secretion by principal cells secondary to decreased epithelial sodium channel activity); physiological function (tissue kallikrein acts directly on epithelial sodium channel in order to modulate its activity but is not critical for the regulation of renal sodium homeostasis. Tissue kallikrein is a kaliuretic factor that provides a rapid abd aldosterone-independent protection against hyperkalemia after a dietary potassium load)
Source tissue: connecting tubule cell; kidney

Wang, Y.D.; Lu, R.Y.; Huang, X.X.; Yuan, F.; Hu, T.; Peng, Y.; Huang, S.Q. Human tissue kallikrein promoted activation of the ipsilesional sensorimotor cortex after acute cerebral infarction (2011), Eur. Neurol., 65, 208-214.
Organisms: Homo sapiens
Function: physiological function (human tissue kallikrein promotes activation of the ipsilesional sensorimotor cortex after acute cerebral infarction. Tissue kallikrein improves neural function effectively and quickly after stroke, and promoting cerebral reorganization is an important mechanism for tissue kallikrein in the treatment of acute cerebral infarction)
Post-translational modification: glycoprotein

Sharma, J.N. Modifications in tissue kallikrein activity with indomethacin and prednisolone treatment in arthritic rats (2010), Inflammopharmacology, 18, 113-117.
Organisms: Rattus norvegicus
Substrates and products: D-Val-Leu-Arg-4-nitroanilide + H2O -> D-Val-Leu-Arg + 4-nitroaniline (S-2266, selective tissue kallikrein substrate)
Expression: down-regulated (prednisolone treatment for 9 days to adjuvant arthritic rats results in reduction in the mean synovial tissue kallikrein level as compared to the non-treated arthritic rats); up-regulated (indomethacin-treated rats show elevated mean paw tissue kallikrein level as compared with the non-treated arthritic rats. Prednisolone treatment for 9 days to adjuvant arthritic rats results in appreciable raise in the mean paw tissue level as compared to the non-treated arthritic rats. Indomethacin-treated rats also show elevated mean paw tissue kallikrein level as compared to the non-treated arthritic rats)
Source tissue: paw; synovial tissue

El Moghrabi, S.; Houillier, P.; Picard, N.; Sohet, F.; Wootla, B.; Bloch-Faure, M.; Leviel, F.; Cheval, L.; Frische, S.; Meneton, P.; Eladari, D.; Chambrey, R. Tissue kallikrein permits early renal adaptation to potassium load (2010), Proc. Natl. Acad. Sci. USA, 107, 13526-13531.
Organisms: Mus musculus
Function: malfunction (cortical collecting ducts s from tissue kallikrein deficient mice reabsorb potassium. Colonic H+, K+-ATPase activity is increased in intercalated cells of cortical collecting ducts from tissue kallikrein deficient mice); physiological function (tissue kallikrein is a unique kalliuretic factor that protects against hyperkalemia after a dietary potassium load)
Expression: up-regulated (dietary potassium loading stimulates directly the secretion of tissue kallikrein independently of aldosterone)
Source tissue: renal tubule

Haussmann, D.; Figueroa, J. Glandular kallikrein in the innate immune system of Atlantic salmon (Salmo salar) (2011), Vet. Immunol. Immunopathol., 139, 119-127.
Organisms: Salmo salar
Substrates and products: D-Val-Leu-Arg-4-nitroanilide + H2O -> D-Val-Leu-Arg + 4-nitroaniline
Expression: up-regulated (there is an increase of glandular kallikrein in skin, mucus, kidney, gills, and leukocytes of Vibrio ordalii- and Piscirickettsia salmonis-infected fish)
Source tissue: kidney; leukocyte; pituitary gland; skin mucus
Subunits: x * 39000, SDS-PAGE
Molecular weight: 39000 Da (x * 39000, SDS-PAGE)
Purification: partially purified by DEAE-cellulose column chromatography
Names used: glandular kallikrein

Patel, A.B.; Chao, J.; Palmer, L.G. Tissue kallikrein activation of the epithelial Na channel (2012), Am. J. Physiol. Renal. Physiol., 303, F540-550.
Organisms: Rattus norvegicus
Natural substrates and products: epithelial sodium channel + H2O -> activated epithelial sodium channel + ?; low-molecular-weight kininogen + H2O -> kallidin + kinin
Substrates and products: S-2266 + H2O -> ?
Expression: up-regulated (excretion of tissue kallikrein is stimulated following 5 days of a high-K+ or low-Na+ diet in rats)
Source tissue: urine
Subunits: x * 38000, SDS-PAGE
Molecular weight: 38000 Da (x * 38000, SDS-PAGE)

Lu, Z.; Yang, Q.; Cui, M.; Liu, Y.; Wang, T.; Zhao, H.; Dong, Q. Tissue kallikrein induces SH-SY5Y cell proliferation via epidermal growth factor receptor and extracellular signal-regulated kinase1/2 pathway (2014), Biochem. Biophys. Res. Commun., 446, 25-29.
Organisms: Homo sapiens
Function: physiological function (tissue kallikrein induces SH-SY5Y cell proliferation via epidermal growth factor receptor and extracellular signal-regulated kinase1/2 pathway)
Source tissue: SH-SY5Y cell

Youcef, G.; Belaidi, E.; Waeckel, L.; Fazal, L.; Clemessy, M.; Vincent, M.P.; Zadigue, G.; Richer, C.; Alhenc-Gelas, F.; Ovize, M.; Pizard, A. Tissue kallikrein is required for the cardioprotective effect of cyclosporin A in myocardial ischemia in the mouse (2015), Biochem. Pharmacol., 94, 22-29.
Organisms: Mus musculus
Substrates and products: S-2266 + H2O -> ? (i.e. H-D-Val-Leu-Arg-4-nitroanilide)
Function: malfunction (partial or total deficiency in tissue kallikrein induces resistance to the infarct size reducing effect of cyclosporin A in cardiac ischemia in mice); physiological function (tissue kallikrein is required for the cardioprotective effect of cyclosporin A in myocardial ischemia in the mouse. The enzyme is required for the mitochondrial action of cyclosporin A and may interact with cyclophilin D)

Oliveira, J.R.; Bertolin, T.C.; Andrade, D.; Oliveira, L.C.; Kondo, M.Y.; Santos, J.A.; Blaber, M.; Juliano, L.; Severino, B.; Caliendo, G.; Santagada, V.; Juliano, M.A. Specificity studies on Kallikrein-related peptidase 7 (KLK7) and effects of osmolytes and glycosaminoglycans on its peptidase activity (2015), Biochim. Biophys. Acta, 1854, 73-83.
Organisms: Homo sapiens
Substrates and products: Abz-ALFSSKQ-EDDnp + H2O -> ?; Abz-FLFSSKQ-EDDnp + H2O -> ?; Abz-GLFSSKQ-EDDnp + H2O -> ?; Abz-HLFSSKQ-EDDnp + H2O -> ?; Abz-ILFSSKQ-EDDnp + H2O -> ?; Abz-KAFSSKQ-EDDnp + H2O -> ?; Abz-KFFSSKQ-EDDnp + H2O -> ?; Abz-KLFFSK-EDDnp + H2O -> Abz-KLF + FSK-EDDnp; Abz-KLFRSK-EDDnp + H2O -> Abz-KLF + RSK-EDDnp; Abz-KLFSAKQ-EDDnp + H2O -> Abz-KLF + SAKQ-EDDnp; Abz-KLFSGKQ-EDDnp + H2O -> Abz-KLF + SGKQ-EDDnp; Abz-KLFSIKQ-EDDnp + H2O -> Abz-KLF + SIKQ-EDDnp; Abz-KLFSLKQ-EDDnp + H2O -> Abz-KLF + SLKQ-EDDnp; Abz-KLFSNKQ-EDDnp + H2O -> Abz-KLF + SNKQ-EDDnp; Abz-KLFSRKQ-EDDnp + H2O -> Abz-KLF + SRKQ-EDDnp; Abz-KLFSSDQ-EDDnp + H2O -> Abz-KLF + SSDQ-EDDnp; Abz-KLFSSEQ-EDDnp + H2O -> Abz-KLF + SSEQ-EDDnp; Abz-KLFSSGQ-EDDnp + H2O -> Abz-KLF + SSGQ-EDDnp; Abz-KLFSSIQ-EDDnp + H2O -> Abz-KLF + SSIQ-EDDnp; Abz-KLFSSK-EDDnp + H2O -> Abz-KLF + SSK-EDDnp; Abz-KLFSSKQ-EDDnp + H2O -> Abz-KLF + SSKQ-EDDnp; Abz-KLFSSLQ-EDDnp + H2O -> Abz-KLF + SSLQ-EDDnp; Abz-KLFSSNQ-EDDnp + H2O -> Abz-KLF + SSNQ-EDDnp; Abz-KLFSSQQ-EDDnp + H2O -> Abz-KLF + SSQQ-EDDnp; Abz-KLFSSRQ-EDDnp + H2O -> Abz-KLF + SSRQ-EDDnp; Abz-KLFSSSQ-EDDnp + H2O -> Abz-KLF + SSSQ-EDDnp; Abz-KLFSSVQ-EDDnp + H2O -> Abz-KLF + SSVQ-EDDnp; Abz-KLFSVKQ-EDDnp + H2O -> Abz-KLF + SVKQ-EDDnp; Abz-KLFTSK-EDDnp + H2O -> Abz-KLF + TSK-EDDnp; Abz-KLFWSK-EDDnp + H2O -> Abz-KLF + WSK-EDDnp; Abz-KLYSSK-EDDnp + H2O -> ?; Abz-KPFSSKQ-EDDnp + H2O -> ?; Abz-KVFSSKQ-EDDnp + H2O -> ?; Abz-KYFSSKQ-EDDnp + H2O -> ?; Abz-LLFSSKQ-EDDnp + H2O -> ?; Abz-MISLMKRPPGFSPFRSSRI-NH2 + H2O -> Abz-MISLM + KRPPGFSPF + RSSRI-NH2; Abz-NLFSSKQ-EDDnp + H2O -> ?; Abz-NLYRVE-Q-EDDnp + H2O -> Abz-NLY + RVE-Q-EDDnp; Abz-QLFSSKQ-EDDnp + H2O -> ?; Abz-RLFSSKQ-EDDnp + H2O -> ?; Abz-VLFSSKQ-EDDnp + H2O -> ?; somatostatin + H2O -> ?; Substance P + H2O -> ?
Inhibitors (-): Abz-KDFSSKQ-EDDnp; Abz-KEFSSKQ-EDDnp; Abz-KGFSSKQ-EDDnp; Abz-KHFSSKQ-EDDnp; Abz-KIFSSKQ-EDDnp; Abz-KKFSSKQ-EDDnp; Abz-KLASSK-EDDnp; Abz-KLDSSK-EDDnp; Abz-KLESSK-EDDnp; Abz-KLFESK-EDDnp; Abz-KLFHSK-EDDnp; Abz-KLFISK-EDDnp; Abz-KLFKSK-EDDnp; Abz-KLFLSK-EDDnp; Abz-KLFNSK-EDDnp; Abz-KLFPSK-EDDnp; Abz-KLFSEKQ-EDDnp; Abz-KLFSFKQ-EDDnp; Abz-KLFSHKQ-EDDnp; Abz-KLFSPKQ-EDDnp; Abz-KLFSQKQ-EDDnp; Abz-KLFVSK-EDDnp; Abz-KLGSSK-EDDnp; Abz-KLHSSK-EDDnp; Abz-KLISSK-EDDnp; Abz-KLKSSK-EDDnp; Abz-KLLSSK-EDDnp; Abz-KLMSSK-EDDnp; Abz-KLNSSK-EDDnp; Abz-KLPSSK-EDDnp; Abz-KLQSSK-EDDnp; Abz-KLRSSK-EDDnp; Abz-KLSSSK-EDDnp; Abz-KLTSSK-EDDnp; Abz-KLVSSK-EDDnp; Abz-KLWSSK-EDDnp; Abz-KMFSSKQ-EDDnp; Abz-KNFSSKQ-EDDnp; Abz-KQFSSKQ-EDDnp; Abz-KRFSSKQ-EDDnp; Abz-KSFSSKQ-EDDnp; Abz-KTFSSKQ-EDDnp; Abz-KWFSSKQ-EDDnp; diglutamic acid; kallistatin (irreversible inhibitor)
Ki: 0.0000068 mM for kallistatin (at pH 7.5 and 37°C); 0.0002 mM for Abz-KLISSK-EDDnp (at pH 7.5 and 37°C); 0.0003 mM for Abz-KLKSSK-EDDnp (at pH 7.5 and 37°C); 0.0005 mM for Abz-KIFSSKQ-EDDnp (at pH 7.5 and 37°C); 0.0006 mM for Abz-KLFKSK-EDDnp (at pH 7.5 and 37°C); 0.0006 mM for Abz-KQFSSKQ-EDDnp (at pH 7.5 and 37°C); 0.0007 mM for Abz-KTFSSKQ-EDDnp (at pH 7.5 and 37°C); 0.0009 mM for Abz-KLFSQKQ-EDDnp (at pH 7.5 and 37°C); 0.0009 mM for Abz-KMFSSKQ-EDDnp (at pH 7.5 and 37°C); 0.0009 mM for Abz-KWFSSKQ-EDDnp (at pH 7.5 and 37°C); 0.001 mM for Abz-KLMSSK-EDDnp (at pH 7.5 and 37°C); 0.001 mM for Abz-KLWSSK-EDDnp (at pH 7.5 and 37°C); 0.0011 mM for Abz-KLNSSK-EDDnp (at pH 7.5 and 37°C); 0.0011 mM for Abz-KRFSSKQ-EDDnp (at pH 7.5 and 37°C); 0.0012 mM for Abz-KKFSSKQ-EDDnp (at pH 7.5 and 37°C); 0.0012 mM for Abz-KHFSSKQ-EDDnp (at pH 7.5 and 37°C); 0.0013 mM for Abz-KLHSSK-EDDnp (at pH 7.5 and 37°C); 0.0014 mM for Abz-KLFLSK-EDDnp (at pH 7.5 and 37°C); 0.0014 mM for Abz-KLFISK-EDDnp (at pH 7.5 and 37°C); 0.0014 mM for Abz-KLFPSK-EDDnp (at pH 7.5 and 37°C); 0.0014 mM for Abz-KLFSHKQ-EDDnp (at pH 7.5 and 37°C); 0.0015 mM for Abz-KLLSSK-EDDnp (at pH 7.5 and 37°C); 0.0016 mM for Abz-KLRSSK-EDDnp (at pH 7.5 and 37°C); 0.0017 mM for Abz-KLFVSK-EDDnp (at pH 7.5 and 37°C); 0.0017 mM for Abz-KLVSSK-EDDnp (at pH 7.5 and 37°C); 0.0018 mM for Abz-KLSSSK-EDDnp (at pH 7.5 and 37°C); 0.002 mM for Abz-KLASSK-EDDnp (at pH 7.5 and 37°C); 0.0022 mM for Abz-KLPSSK-EDDnp (at pH 7.5 and 37°C); 0.0022 mM for Abz-KLGSSK-EDDnp (at pH 7.5 and 37°C); 0.0022 mM for Abz-KLQSSK-EDDnp (at pH 7.5 and 37°C); 0.0023 mM for Abz-KLTSSK-EDDnp (at pH 7.5 and 37°C); 0.0026 mM for Abz-KGFSSKQ-EDDnp (at pH 7.5 and 37°C); 0.003 mM for Abz-KLESSK-EDDnp (at pH 7.5 and 37°C); 0.003 mM for Abz-KDFSSKQ-EDDnp (at pH 7.5 and 37°C); 0.0032 mM for Abz-KLDSSK-EDDnp (at pH 7.5 and 37°C); 0.0035 mM for Abz-KEFSSKQ-EDDnp (at pH 7.5 and 37°C); 0.0041 mM for Abz-KNFSSKQ-EDDnp (at pH 7.5 and 37°C); 0.0047 mM for Abz-KLFESK-EDDnp (at pH 7.5 and 37°C); 0.0048 mM for Abz-KLFSPKQ-EDDnp (at pH 7.5 and 37°C); 0.0052 mM for Abz-KSFSSKQ-EDDnp (at pH 7.5 and 37°C); 0.0061 mM for Abz-KLFSEKQ-EDDnp (at pH 7.5 and 37°C); 0.0083 mM for Abz-KLFNSK-EDDnp (at pH 7.5 and 37°C); 0.0096 mM for Abz-KLFSFKQ-EDDnp (at pH 7.5 and 37°C); 0.018 mM for Abz-KLFHSK-EDDnp (at pH 7.5 and 37°C); 33 mM for diglutamic acid (at pH 7.5 and 37°C)
KM: 0.0006 mM for Abz-KLFRSK-EDDnp (at pH 7.5 and 37°C); 0.0015 mM for Abz-KLFSRKQ-EDDnp (at pH 7.5 and 37°C); 0.0016 mM for Abz-KLFFSK-EDDnp (at pH 7.5 and 37°C); 0.0016 mM for Abz-KLFSSRQ-EDDnp (at pH 7.5 and 37°C); 0.0016 mM for Abz-KLFSSGQ-EDDnp (at pH 7.5 and 37°C); 0.0017 mM for Abz-NLFSSKQ-EDDnp (at pH 7.5 and 37°C); 0.0018 mM for Abz-KLFSSK-EDDnp (at pH 7.5 and 37°C); 0.0018 mM for Abz-KLFSSKQ-EDDnp (at pH 7.5 and 37°C); 0.0019 mM for Abz-KVFSSKQ-EDDnp (at pH 7.5 and 37°C); 0.0021 mM for Abz-VLFSSKQ-EDDnp (at pH 7.5 and 37°C); 0.0023 mM for Abz-KLFSNKQ-EDDnp (at pH 7.5 and 37°C); 0.0024 mM for Abz-KLFWSK-EDDnp (at pH 7.5 and 37°C); 0.0025 mM for Abz-KPFSSKQ-EDDnp (at pH 7.5 and 37°C); 0.0027 mM for Abz-KLFTSK-EDDnp (at pH 7.5 and 37°C); 0.0027 mM for Abz-KLFSIKQ-EDDnp (at pH 7.5 and 37°C); 0.0027 mM for Abz-KLFSVKQ-EDDnp (at pH 7.5 and 37°C); 0.0027 mM for Abz-KLFSGKQ-EDDnp (at pH 7.5 and 37°C); 0.0027 mM for Abz-KYFSSKQ-EDDnp (at pH 7.5 and 37°C); 0.0027 mM for Abz-ILFSSKQ-EDDnp (at pH 7.5 and 37°C); 0.003 mM for Abz-KFFSSKQ-EDDnp (at pH 7.5 and 37°C); 0.0032 mM for Abz-KLFSSLQ-EDDnp (at pH 7.5 and 37°C); 0.0032 mM for Abz-KLFSSDQ-EDDnp (at pH 7.5 and 37°C); 0.0032 mM for Abz-FLFSSKQ-EDDnp (at pH 7.5 and 37°C); 0.0033 mM for Abz-KLFSSIQ-EDDnp (at pH 7.5 and 37°C); 0.0034 mM for Abz-KLYSSK-EDDnp (at pH 7.5 and 37°C); 0.0034 mM for Abz-HLFSSKQ-EDDnp (at pH 7.5 and 37°C); 0.0035 mM for Abz-KAFSSKQ-EDDnp (at pH 7.5 and 37°C); 0.0037 mM for Abz-KLFSLKQ-EDDnp (at pH 7.5 and 37°C); 0.0041 mM for Abz-RLFSSKQ-EDDnp (at pH 7.5 and 37°C); 0.0043 mM for Abz-KLFSSQQ-EDDnp (at pH 7.5 and 37°C); 0.0043 mM for Abz-ALFSSKQ-EDDnp (at pH 7.5 and 37°C); 0.0045 mM for Abz-KLFSSNQ-EDDnp (at pH 7.5 and 37°C); 0.0046 mM for Abz-LLFSSKQ-EDDnp (at pH 7.5 and 37°C); 0.0052 mM for Abz-QLFSSKQ-EDDnp (at pH 7.5 and 37°C); 0.0059 mM for Abz-KLFSSSQ-EDDnp (at pH 7.5 and 37°C); 0.0062 mM for Abz-KLFSAKQ-EDDnp (at pH 7.5 and 37°C); 0.0062 mM for Abz-GLFSSKQ-EDDnp (at pH 7.5 and 37°C); 0.0104 mM for Abz-KLFSSVQ-EDDnp (at pH 7.5 and 37°C); 0.0127 mM for Abz-KLFSSEQ-EDDnp (at pH 7.5 and 37°C)
kcat: 0.02 s-1 for Abz-KLFSSIQ-EDDnp (at pH 7.5 and 37°C); 0.02 s-1 for Abz-KYFSSKQ-EDDnp (at pH 7.5 and 37°C); 0.02 s-1 for Abz-KFFSSKQ-EDDnp (at pH 7.5 and 37°C); 0.02 s-1 for Abz-KAFSSKQ-EDDnp (at pH 7.5 and 37°C); 0.02 s-1 for Abz-KPFSSKQ-EDDnp (at pH 7.5 and 37°C); 0.03 s-1 for Abz-GLFSSKQ-EDDnp (at pH 7.5 and 37°C); 0.04 s-1 for Abz-KLFRSK-EDDnp (at pH 7.5 and 37°C); 0.04 s-1 for Abz-KLFFSK-EDDnp (at pH 7.5 and 37°C); 0.04 s-1 for Abz-KLFTSK-EDDnp (at pH 7.5 and 37°C); 0.04 s-1 for Abz-KLFWSK-EDDnp (at pH 7.5 and 37°C); 0.04 s-1 for Abz-KLFSNKQ-EDDnp (at pH 7.5 and 37°C); 0.04 s-1 for Abz-KLFSGKQ-EDDnp (at pH 7.5 and 37°C); 0.04 s-1 for Abz-KVFSSKQ-EDDnp (at pH 7.5 and 37°C); 0.05 s-1 for Abz-KLFSSDQ-EDDnp (at pH 7.5 and 37°C); 0.06 s-1 for Abz-KLFSSVQ-EDDnp (at pH 7.5 and 37°C); 0.06 s-1 for Abz-ILFSSKQ-EDDnp (at pH 7.5 and 37°C); 0.07 s-1 for Abz-KLFSSNQ-EDDnp (at pH 7.5 and 37°C); 0.07 s-1 for Abz-LLFSSKQ-EDDnp (at pH 7.5 and 37°C); 0.08 s-1 for Abz-KLFSSLQ-EDDnp (at pH 7.5 and 37°C); 0.09 s-1 for Abz-KLFSIKQ-EDDnp (at pH 7.5 and 37°C); 0.09 s-1 for Abz-KLFSSGQ-EDDnp (at pH 7.5 and 37°C); 0.09 s-1 for Abz-FLFSSKQ-EDDnp (at pH 7.5 and 37°C); 0.1 s-1 for Abz-KLFSSK-EDDnp (at pH 7.5 and 37°C); 0.1 s-1 for Abz-KLFSSKQ-EDDnp (at pH 7.5 and 37°C); 0.1 s-1 for Abz-ALFSSKQ-EDDnp (at pH 7.5 and 37°C); 0.1 s-1 for Abz-HLFSSKQ-EDDnp (at pH 7.5 and 37°C); 0.13 s-1 for Abz-VLFSSKQ-EDDnp (at pH 7.5 and 37°C); 0.13 s-1 for Abz-RLFSSKQ-EDDnp (at pH 7.5 and 37°C); 0.14 s-1 for Abz-KLFSSQQ-EDDnp (at pH 7.5 and 37°C); 0.15 s-1 for Abz-KLFSRKQ-EDDnp (at pH 7.5 and 37°C); 0.15 s-1 for Abz-KLFSLKQ-EDDnp (at pH 7.5 and 37°C); 0.15 s-1 for Abz-QLFSSKQ-EDDnp (at pH 7.5 and 37°C); 0.17 s-1 for Abz-KLFSSRQ-EDDnp (at pH 7.5 and 37°C); 0.28 s-1 for Abz-NLFSSKQ-EDDnp (at pH 7.5 and 37°C); 0.35 s-1 for Abz-KLFSVKQ-EDDnp (at pH 7.5 and 37°C); 0.43 s-1 for Abz-KLFSAKQ-EDDnp (at pH 7.5 and 37°C); 0.43 s-1 for Abz-KLFSSSQ-EDDnp (at pH 7.5 and 37°C); 0.5 s-1 for Abz-KLFSSEQ-EDDnp (at pH 7.5 and 37°C); 0.85 s-1 for Abz-KLYSSK-EDDnp (at pH 7.5 and 37°C)
kcat/KM: 5 mM-1 s-1 for Abz-GLFSSKQ-EDDnp (at pH 7.5 and 37°C); 5.7 mM-1 s-1 for Abz-KFFSSKQ-EDDnp (at pH 7.5 and 37°C); 6 mM-1 s-1 for Abz-KLFSSIQ-EDDnp (at pH 7.5 and 37°C); 6 mM-1 s-1 for Abz-KLFSSVQ-EDDnp (at pH 7.5 and 37°C); 6 mM-1 s-1 for Abz-KYFSSKQ-EDDnp (at pH 7.5 and 37°C); 6.3 mM-1 s-1 for Abz-KAFSSKQ-EDDnp (at pH 7.5 and 37°C); 6.4 mM-1 s-1 for Abz-KPFSSKQ-EDDnp (at pH 7.5 and 37°C); 15 mM-1 s-1 for Abz-KLFTSK-EDDnp (at pH 7.5 and 37°C); 15 mM-1 s-1 for Abz-KLFSGKQ-EDDnp (at pH 7.5 and 37°C); 15 mM-1 s-1 for Abz-LLFSSKQ-EDDnp (at pH 7.5 and 37°C); 16 mM-1 s-1 for Abz-KLFSNKQ-EDDnp (at pH 7.5 and 37°C); 16 mM-1 s-1 for Abz-KLFSSNQ-EDDnp (at pH 7.5 and 37°C); 16 mM-1 s-1 for Abz-KLFSSDQ-EDDnp (at pH 7.5 and 37°C); 17 mM-1 s-1 for Abz-KLFWSK-EDDnp (at pH 7.5 and 37°C); 20 mM-1 s-1 for Abz-KVFSSKQ-EDDnp (at pH 7.5 and 37°C); 21 mM-1 s-1 for Abz-ILFSSKQ-EDDnp (at pH 7.5 and 37°C); 22 mM-1 s-1 for Abz-ALFSSKQ-EDDnp (at pH 7.5 and 37°C); 25 mM-1 s-1 for Abz-KLFFSK-EDDnp (at pH 7.5 and 37°C); 25 mM-1 s-1 for Abz-KLFSSLQ-EDDnp (at pH 7.5 and 37°C); 27 mM-1 s-1 for Abz-FLFSSKQ-EDDnp (at pH 7.5 and 37°C); 29 mM-1 s-1 for Abz-QLFSSKQ-EDDnp (at pH 7.5 and 37°C); 30 mM-1 s-1 for Abz-HLFSSKQ-EDDnp (at pH 7.5 and 37°C); 31 mM-1 s-1 for Abz-KLFSIKQ-EDDnp (at pH 7.5 and 37°C); 32 mM-1 s-1 for Abz-RLFSSKQ-EDDnp (at pH 7.5 and 37°C); 33 mM-1 s-1 for Abz-KLFSSQQ-EDDnp (at pH 7.5 and 37°C); 39 mM-1 s-1 for Abz-KLFSSEQ-EDDnp (at pH 7.5 and 37°C); 41 mM-1 s-1 for Abz-KLFSLKQ-EDDnp (at pH 7.5 and 37°C); 47 mM-1 s-1 for Abz-KLFRSK-EDDnp (at pH 7.5 and 37°C); 53 mM-1 s-1 for Abz-KLFSSGQ-EDDnp (at pH 7.5 and 37°C); 55 mM-1 s-1 for Abz-KLFSSK-EDDnp (at pH 7.5 and 37°C); 55 mM-1 s-1 for Abz-KLFSSKQ-EDDnp (at pH 7.5 and 37°C); 62 mM-1 s-1 for Abz-VLFSSKQ-EDDnp (at pH 7.5 and 37°C); 69 mM-1 s-1 for Abz-KLFSAKQ-EDDnp (at pH 7.5 and 37°C); 73 mM-1 s-1 for Abz-KLFSSSQ-EDDnp (at pH 7.5 and 37°C); 100 mM-1 s-1 for Abz-KLFSRKQ-EDDnp (at pH 7.5 and 37°C); 106 mM-1 s-1 for Abz-KLFSSRQ-EDDnp (at pH 7.5 and 37°C); 130 mM-1 s-1 for Abz-KLFSVKQ-EDDnp (at pH 7.5 and 37°C); 165 mM-1 s-1 for Abz-NLFSSKQ-EDDnp (at pH 7.5 and 37°C); 250 mM-1 s-1 for Abz-KLYSSK-EDDnp (at pH 7.5 and 37°C)
Source tissue: central nervous system; gastrointestinal tract; skin
Cloning: expressed in a baculovirus/insect cell line system
Names used: kallikrein-related peptidase 7; KLK7